DCUN1D1 (DCN1, defective in cullin neddylation 1, domain containing 1 (S. cerevisiae))
Signalling relations curated in SPIKE. Organism: Homo sapiens.

- Upstream: ATR regulates (effect not stated) DCUN1D1 by phosphorylation. Stokes et al (Comb Lab) [Stokes 2007, PMID 18077418]
- Interacts with: DAZAP2 (Y2H) [PMID 16189514, 17145710]; LAPTM5 (Y2H) [PMID 15231748]; RNF11 (Y2H) [PMID 15231748]; TRIM39 (Y2H) [PMID 16189514, 17145710]; SMAD2 (Y2H) [PMID 15231748]; MCC (Y2H) [PMID 17145710]